benzyloxycarbonyl-leucyl-glucyl-tyrosine fluoromethyl ketone
Homo sapiens, Comparative Toxicogenomics Database, MeSH C544876

Effects on cell and tissue processes:
- benzyloxycarbonyl-leucyl-glucyl-tyrosine fluoromethyl ketone inhibits the reaction [LGALS9 protein results in increased apoptotic process], in T-Lymphocytes, Cell Line, Tumor (PMID 12646627)
- benzyloxycarbonyl-leucyl-glucyl-tyrosine fluoromethyl ketone inhibits the reaction [Arsenic Trioxide results in increased positive regulation of cysteine-type endopeptidase activity], in Human Umbilical Vein Endothelial Cells (PMID 31274337)
